Pathway: tRNA-queuosine biosynthesis
Organism: Citrifermentans bemidjiense (strain ATCC BAA-1014 / DSM 16622 / JCM 12645 / Bem) (Geobacter bemidjiensis)

Class: tRNA modification

Member: S-adenosylmethionine:tRNA ribosyltransferase-isomerase, gene queA (Gbem_2436), UniProt B5EFX9, EC 2.4.99.17
  7-aminomethyl-7-carbaguanosine(34) in tRNA + S-adenosyl-L-methionine = epoxyqueuosine(34) in tRNA + adenine + L-methionine + 2 H(+) [RHEA:32155]
  Location: Cytoplasm
  Evidence for the pathway: by sequence model
